CTP biosynthesis via de novo pathway in Shewanella sediminis (strain HAW-EB3)

Class: Pyrimidine metabolism

Sub-pathway: CTP from UDP
Step 2 of 2: CTP synthase, gene pyrG (Ssed_1289), UniProt A8FSS7, EC 6.3.4.2
  UTP + L-glutamine + ATP + H2O = CTP + L-glutamate + ADP + phosphate + 2 H(+) [RHEA:26426]
  L-glutamine + H2O = L-glutamate + NH4(+) [RHEA:15889]
  UTP + NH4(+) + ATP = CTP + ADP + phosphate + 2 H(+) [RHEA:16597]
  Regulation: Allosterically activated by GTP, when glutamine is the substrate; GTP has no effect on the reaction when ammonia is the substrate. The allosteric effector GTP functions by stabilizing the protein conformation that binds the tetrahedral intermediate(s) formed during glutamine hydrolysis. Inhibited by the product CTP, via allosteric rather than competitive inhibition.
  Evidence for the pathway: by sequence model
